Relations of Homo sapiens ADK in HumanCyc, through Pathway Commons
The pairs below are inferred automatically from reactions and complexes. Any citations are for those, not for the pair itself.

ADK catalyses a step that follows the step catalysed by AHCY [PMID 970863, 2596825, 12590576, 18769049]; AHCYL1 [PMID 970863]; AHCYL2 [PMID 970863].
ADK catalyses a step that precedes the step catalysed by AMPD1 [PMID 970863, 1400401, 2345176]; AMPD2 [PMID 970863, 1400401, 2345176, 7646062, 15646034]; AMPD3 [PMID 970863, 1400401, 2345176].